EC 3.4.21.43: classical-complement-pathway C3/C5 convertase (BRENDA) (part 1 of 2)
Reaction: Selective cleavage of Arg-/-Ser bond in complement component C3 alpha-chain to form C3a and C3b, and Arg-/- bond in complement component C5 alpha-chain to form C5a and C5b
Class: Hydrolases > Acting on peptide bonds (peptidases) > Serine endopeptidases
Synonyms: C3 convertase, C5 convertase, C4, C4b,2a, C423, C4b,2a,3b, complement C3 convertase, C3/C5 convertase, classical pathway C3/C5 convertase, C4b,C2a, EAC1,C4b,C2a, C4b2a, C3bBb, C4b2a3b, C3b2Bb, C3bBbP, C4b2aC3b, C3b 2 Bb, C4bC2a, classical pathway C3 convertase, CP C5 convertase, classical pathway C5 convertase, soluble C3 convertase, surface-bound C3 convertase, high affinity C5 convertase, classical C3 convertase, classical C5 convertase, CP C3/C5 convertase, C4b2a(C3b)n, CP C3 convertase

Protein in Homo sapiens: 2 distinct C3 convertases generated by 2 seperate enzyme cascade systems [Nagasawa 1985, Porter 1978]; studied in [Kerr 1980, Vogt 1978, Nicholson-Weller 1978, Emmerling 1997, Sahu 1999, Bloch 1993, Kerr 1981, Fodor 1995, Pangburn 2002, Rawal 2003, Kuttner-Kondo 2003, Blom 2000, Krych-Goldberg 2005, Moller-Kristensen 2007, Mark 2008, Kuttner-Kondo 2007, Jongerius 2007, Spitzer 2007, Krishnan 2007, Spiller 2006, Milder 2006, Krishnan 2009, Rawal 2008, Katschke 2009, Laursen 2010]; studied in [Luo 2010, Braunschweig 2011, Lee 2013, Okroj 2012, Kim 2014, Zwarthoff 2018, Fridkis-Hareli 2019]; C5 (P01031) [Laursen 2011]
Reaction and mechanism in Homo sapiens: Selective cleavage of Arg-/-Ser bond in complement component C3 alpha-chain to form C3a and C3b, and Arg-/- bond in complement component C5 alpha-chain to form C5a and C5b (hydrolyses peptide bond 77 (Arg-Ser) in complement component C3, and complement component C5. Cleavage of C5 requires complement fragment C3b which binds C5 and renders it susceptible to cleavage by the C4b,C2a complex) [Nagasawa 1985]
Natural substrates and products in Homo sapiens: complement component C3 + H2O -> ? (classical pathway of the complement system) [Nagasawa 1985]; complement component C3 + H2O -> complement component C3a + complement component C3b (complement component C3 is the preferred substrate. Cleavage of the preferred C3 substrate and deposition of C3b effectively switches the output of the enzyme from C3b to C5b, resulting in initiation of the cytosolic process of complement) [Pangburn 2002]; complement component C5 + H2O -> complement component C5a + complement component C5b [Pangburn 2002, Zwarthoff 2018]; the enzyme has a very short half-life. Dissociation of the two noncovalently bound subunits proceeds with a half_life of 1-3 min at 37°C under physiological conditions, and this rate increases greatly if regulatory proteins are present. Numerous decay-accelerating proteins are present in plasma and on host cells that bind to the noncatalytic subunit C4b and increase the rate at which the catalytic subunit C2a is released into the medium. C2a loses its enzymatic activity and its ability to bind to C4b upon release. Although C4b is able to rebind C2 and reform the enzyme, the interaction with most decay-accelerating factors also leads to permanent proteolytic interaction of the cell-bound subunit C4b by a fluid-phase protease Factor I. Theses regulatory events limit cleavage of C3, reduce release of the anaphylatoxin C3a and control the formation of more efficient C5 convertase enzymes [Pangburn 2002]; dissociation of the classical-complement-pathway C3/C5 convertase by the regulators decay-accelerating factor, DAF, complement receptor 1, CR1, factor H and C4-binding protein C4BP, controls the function of the enzyme. Decay acceleration mediated by DAF, C4BP and CR1 requires interaction of the alpha4/5 region of C2a with a CCP2/CCP3 site of DAF or structurally homologous sites of CR1 and C4BP [Kuttner-Kondo 2003]; complement component C3 + H2O -> complement component C3a + complement component C3b (C3 complement cleavage is a central event in the activation of the complement system via the classical, the alternative, and the lectin pathway, overview) [Moller-Kristensen 2007]; complement component C5 + H2O -> complement component C5a + complement component C5b (C5 convertases, C4b2a3b and C3b2Bb, cleave C5 into the anaphylatoxin C5a and C5b followed by initiation of the terminal pathway, leading to formation of lytic C5b-9 membrane attack complexes, overview) [Kuttner-Kondo 2007]
Natural substrates and products in Homo sapiens: complement componentC3 + H2O -> complement component C3a + complement component C3b (C3 convertases, C4b2a and C3bBb, cleave C3 into the anaphylatoxin C3a and C3b, overview) [Kuttner-Kondo 2007, Spiller 2006, Milder 2006]; the C3 convertases, bimolecular complexes C4b2a and C3bBb, of the classical and alternative pathways are the central enzymes of the complement cascade, focused complement activation on foreign targets depends on regulatory proteins that decay the bimolecular C3 convertases, activity and regulation of complement control proteins CCP1-CCP4 as modules of the cell surface regulator, decay-accelerating factor, i.e. DAF or CD55, interaction of DAF with the convertases is mediated predominantly by two patches, one centered around Arg69 and Arg96 on CCP2 and the other around Phe148 and Leu171 on CCP3, structure, overview [Kuttner-Kondo 2007]; complement component C5 + H2O -> complement component C5a + complement component C5b (C5 convertases C4b2aC3b and C3b 2 Bb) [Jongerius 2007]; complement componentC3 + H2O -> complement component C3a + complement component C3b (C3 convertase C3bBb) [Jongerius 2007]; the alternative pathway lead via C3 convertase C3bBb and the C5 convertases C4b2aC3b and C3b 2 Bb [Jongerius 2007]; complement component C3 + H2O -> complement component C3a + complement component C3b [Spitzer 2007, Zwarthoff 2018, Fridkis-Hareli 2019]; the multi-domain serine protease C2 is the catalytic fragment of classical pathway C3 and C5 convertase of human complement of the classical and lectin pathways of complement activation, formation of these convertases requires the Mg2+-dependent binding of C2 to C4b and the subsequent cleavage of C2 by C1s or MASP2, respectively, the C-terminal fragment C2a consisting of a serine protease and a von Willebrand factor type A domain, remains attached to C4b, forming the C3 convertase, C4b2a, structure, overview [Krishnan 2007]; complement component C5 + H2O -> complement component C5a + complement component C5b (C5 convertases, C4b2a3b and C3b2Bb, cleave C5 into the anaphylatoxin C5a and C5b, overview) [Spiller 2006, Milder 2006]; the virion-associated Kaposis sarcoma-associated herpesvirus complement control protein is required for complement regulation and cell binding, involved structures, Kaposis sarcoma-associated herpesvirus, KSHV, encodes a lytic cycle protein called KSHV complement control protein, KCP, that inhibits activation of the complement cascade. It does so by regulating C3 convertases, accelerating their decay, and acting as a cofactor for factor I degradation of C4b and C3b, two components of the C3 and C5 convertases, KCP is expressed on the surface of human infected endothelial cells, mechanism, overview, K64Q/K65Q/K88Q KCP mutant lacks complement regulatory activity [Spiller 2006]
Natural substrates and products in Homo sapiens: factor B associates with complement component C3b and after proteolysis yields the C3 convertase of the alternative pathway, complement component C2A provides the catalytic center to the convertase complexes of the classical and lectin-binding pathways of complement activation, structural basis of the substrate specificity of the complement complex, overview, attachment of C3b to either C4b2a or C3bBb yields the C5 convertases, C4b2a3b and C3b2Bb, respectively, that cleave complement component C5 [Milder 2006]; C3 zymogen + H2O -> C3b + C3a (activation) [Okroj 2012]; C5 zymogen + H2O -> C5b + C5a (activation) [Okroj 2012]; complement component C3 + H2O -> component C3b + anaphylatoxin C3a (product: iC3b is generated by Factor I after formation of C3b. iC3b is a proteolytically inactive form of C3b that retains the ability to opsonize microbes, but cannot participate in convertase function) [Kim 2014]
Substrates and products in Homo sapiens: complement component C3 + H2O -> complement component C3a + complement component C3b (hydrolyzes peptide bond Arg77-Ser of the alpha-chain of C3) [Nagasawa 1985]; complement component C5 + H2O -> complement component C5a + complement component C5b (hydrolyzes peptide bond Arg77 of the alpha-chain of complement component C5, cleavage of C5 requires complement fragment C3b which binds C5 and renders it susceptible to cleavage by the C4b,C2a complex) [Vogt 1978]; complement component C3 + H2O -> complement component C3a + complement component C3b [Rawal 2003, Moller-Kristensen 2007]; complement component C5 + H2O -> complement component C5a + complement component C5b [Rawal 2003, Rawal 2008, Katschke 2009, Laursen 2010]; complement component C5 + H2O -> complement component C5a + complement component C5b (C5 convertases, C4b2a3b and C3b2Bb, cleave C5 into the anaphylatoxin C5a and C5b, overview) [Kuttner-Kondo 2007]; C3 zymogen + H2O -> C3b + C3a [Okroj 2012]; C5 zymogen + H2O -> C5b + C5a [Okroj 2012]; complement component C3 + H2O -> component C3b + anaphylatoxin C3a [Kim 2014]; complement component C5 + H2O -> ? (activity of enzyme bound to component C3b) [Kim 2014]
Metals and ions in Homo sapiens: Iodine (stabilization) [Nagasawa 1985, Kerr 1980, Porter 1978]; Mg2+ (formation of the bimolecular complex C4b2a, i.e. C3 convertase) [Nagasawa 1985, Kerr 1980]; Ca2+ (formation of the bimolecular complex C4b2a, i.e. C3 convertase) [Kerr 1980]; Mg2+ (required during enzyme formation) [Krishnan 2007]; Li+ (binds to complement component C2A) [Milder 2006]; Mn2+ (binds to complement component C2A) [Milder 2006]; Ca2+ (dependent on) [Okroj 2012]; Mg2+ (required) [Okroj 2012]; Mg2+ (required for activity) [Fridkis-Hareli 2019]
Activators (+) in Homo sapiens: complement component C2b (essential for the interaction of C4b and C2a) [Kerr 1980]; complement component C3b (in inactive surface-fixed form essential for cleavage of C5) [Vogt 1978]; beta-amyloid peptide (i.e. Abeta1-42, activates) [Nicholson-Weller 1978]; C3b (both the soluble form of the enzyme, C4b,C2a and the surface-bound form of the enzyme EAC1,C4b,C2a exhibit a poor affinity for the substrate C5. Very high affinity C5 convertase is generated only when the low affinity C3/C5 convertases are allowed to deposit C3b by cleaving native C3) [Rawal 2003]; cooperation of the enzyme with MBL-associated serine proteases MASP-1 and MASP-2 in C3 cleavage, the serine proteases generate active C3 convertase at high serum concentration, while MASP-3 inhibits it, overview [Moller-Kristensen 2007]; properdin can initiate complement activation by binding specific target surfaces, e.g. microbial targets like Neisseria gonorrhoeae, and Escherichia coli and Salmonella typhimurium lipopolysaccharide mutants, or yeast cell walls, , and providing a platform for de novo convertase assembly and function via the alternative pathway, overview, recombinant human compound [Spitzer 2007]; complement C2 (provides catalytic activity for the C3 convertase C4bC2a) [Krishnan 2009]; complement activation via the lectin pathway on zymosan particles is at least 4times more efficient than via the classical pathway on sheep erythrocytes coated with antibody. Every C4b deposited via the lectin pathway is capable of forming a convertase in contrast to only one of four C4b molecules deposited via the classical pathway. Rate of formation of lectin pathway C3/C5 convertases depends on the activation of C4 and C2 by MASP-2 [Rawal 2008]; zymosan (it is capable of activating the classical pathway as well as the alternative pathway, when the classical pathway is blocked, mechanism, overview) [Lee 2013]; factor B (the classical C5 convertase requires factor D, factor B, and properdin for activation and complex assembly) [Okroj 2012]; factor D (the classical C5 convertase requires factor D, factor B, and properdin for activation and complex assembly) [Okroj 2012]; properdin (the classical C5 convertase requires factor D, factor B, and properdin for activation and complex assembly) [Okroj 2012]
Inhibitors (-) in Homo sapiens: diisopropyl fluorophosphate [Kerr 1980]; EDTA (inhibits interaction between C4b and C2b) [Kerr 1980]; rosmarinic acid inhibition of C5 convertase by binding to component C3b [Sahu 1999]; CN- inhibits the aggregation of C4b and C2a and the activity of the active enzyme [Bloch 1993]; NH2-CD59-DAF-GPI (chimeric molecule, DAF: decay accelerating factor, GPI: glycosylphosphatidylinositol) [Fodor 1995]; NH2DAF-CD59-GPI (chimeric molecule, DAF: decay accelerating factor, GPI: glycosylphosphatidylinositol) [Fodor 1995]; N-terminal long homologous repeat A of complement receptor type 1 (responsible for dissociation of enzyme. Highest decay accelerating activity for mutant dimeric construct N-terminal long homologous repeat A (D109N/E116K)/N-terminal long homologous repeat A (D109N)) [Krych-Goldberg 2005]; Kaposi's sarcoma-associated herpesvirus complement control protein inhibits complement through decay-accelerating activity of the classical C3 convertase and cofactor activity for factor I-mediated degradtion of C4b and C3b, as well as acting as an attachment factor for binding to heparan sulfate on permissive cells, overview [Mark 2008]; extracellular complement-binding protein (Ecb, a potent complement inhibitor from Staphylococcus aureus, with strong antiinflammatory properties, inhibitory mechanism for blocking C3b-containing convertases, Efb-C and Ecb act on the bacterial surface, overview) [Jongerius 2007]; extracellular fibrinogen-binding protein (Efb, a potent complement inhibitor from Staphylococcus aureus, with strong antiinflammatory properties, inhibitory mechanism for blocking C3b-containing convertases, Efb-C and Ecb act on the bacterial surface, overview) [Jongerius 2007]; staphylococcal complement inhibitor (SCIN, a potent complement inhibitor from Staphylococcus aureus, with strong antiinflammatory properties, inhibitory mechanism for blocking C3b-containing convertases, overview) [Jongerius 2007]; the C3b-specific antibody fragment S77 does not inhibit the classical pathway C5 convertase in human serum [Katschke 2009]; OmCI (the inhibitor blocks C5 cleavage by interfering with convertase recognition far from C5a) [Laursen 2010]; SSL7 (the inhibitor blocks C5 cleavage by interfering with convertase recognition far from C5a) [Laursen 2010]; Pra1 i. e. Candida albicans complement regulator acquiring surface protein 2 or pH-regulated Ag 1. In the direct surrounding of the pathogen, inhibitor binds to fluid-phase C3, blocks cleavage of C3 to C3a and C3b and inhibits complement activation via the alternative and classical pathways. In addition, the release of the anaphylatoxins C3a and C5a, as well as C3b/iC3b surface deposition, is reduced. By reducing C3b/iC3b levels at the yeast surface, Pra1 decreases complement-mediated adhesion, as well as uptake of Candida albicans by human macrophages [Luo 2010]
Inhibitors (-) in Homo sapiens: C1 inhibitor (blocks the the classical pathway) [Lee 2013]; C4d antibody (blocks the the classical pathway) [Lee 2013]; addition of guinea pig serum in 40 mM EDTA initiates lysis of existing convertase complexes and excludes the possibility of de novo convertase formation [Okroj 2012]; mouse anti human factor B antibody [Okroj 2012]; thioredoxin 1 (Trx-1, but not an active site mutated form, inhibits both C3 and C5 classical convertase formation, mechanism, overview. Trx-1 is capable of inhibiting all classical and alternative convertases but its effect is more pronounced in inhibition of alternative ones) [Okroj 2012]; hepatitis virus C (inhibition of C3 convertase activity and C3b deposition onto bacterial membrane by hepatitis C virus, impairment of both C3 convertase and Factor I activity) [Kim 2014]; C4BP (effectively inhibits both C3 and C5 conversion) [Zwarthoff 2018]; complement receptor of immunoglobulin family (inhibits C5 conversion specifically) [Zwarthoff 2018]; Cp40 (the inhibitor shows potent inhibition of C3 conversion) [Zwarthoff 2018]; eculizumab (potently inhibits C5 conversion but leaves C3 conversion unaffected) [Zwarthoff 2018]; Efb-C (does not inhibit C3 convertase activity but C5 convertase activity) [Zwarthoff 2018]; extracellular complement binding protein (does not inhibit C3 convertase activity but C5 convertase activity) [Zwarthoff 2018]; factor H (inhibits C5 conversion specifically) [Zwarthoff 2018]; factor H related-protein 5 (inhibits C5 conversion in a concentration-dependent manner) [Zwarthoff 2018]; Ornithodoros moubata complement inhibitory protein (potently inhibits C5 conversion but leaves C3 conversion unaffected) [Zwarthoff 2018]; staphylococcal superantigen-like protein 7 (inhibits C5 conversion) [Zwarthoff 2018]; soluble complement receptor type 1 [Fridkis-Hareli 2019]; TT32 (human complement receptor type 2 (CR2)/CR1 fusion protein) [Fridkis-Hareli 2019]
IC50 in Homo sapiens: 0.000011 mM for TT32 (at 37°C, pH not specified in the publication) [Fridkis-Hareli 2019]; 0.00025 mM for soluble complement receptor type 1 (at 37°C, pH not specified in the publication) [Fridkis-Hareli 2019]
KM in Homo sapiens: 0.0000011-0.0000083 mM for complement component C5 (37°C, high-affinity C5 convertase EAC1,C3bC4b,C2a) [Rawal 2003]; 0.0046-0.0066 mM for complement component C5 (37°C, surface bound C3/C5 convertase, EAC1,C4b,C2a) [Rawal 2003]; 0.0089 mM for complement component C5 (37°C, soluble monomeric C3/C5 convertase C4b,C2a) [Rawal 2003]; 0.0000051 mM for complement component C5 (high affinity C5 convertase (EAC1,C3bC4b,C2a)) [Rawal 2008]; 0.0056 mM for complement component C5 (surface-bound C5 convertase (EAC1,C4b,C2a)) [Rawal 2008]; 0.0089 mM for complement component C5 (soluble monomeric C5 convertase (C4b,C2a)) [Rawal 2008]
kcat in Homo sapiens: 0.015-0.026 s-1 for complement component C5 (37°C, high-affinity C5 convertase EAC1,C3bC4b,C2a) [Rawal 2003]; 0.022 s-1 for complement component C5 (37°C, soluble monomeric C3/C5 convertase C4b,C2a) [Rawal 2003]; 0.023-0.047 s-1 for complement component C5 (37°C, surface bound C3/C5 convertase, EAC1,C4b,C2a) [Rawal 2003]; 0.02 s-1 for complement component C5 (high affinity C5 convertase (EAC1,C3bC4b,C2a)) [Rawal 2008]; 0.022 s-1 for complement component C5 (soluble monomeric C5 convertase (C4b,C2a)) [Rawal 2008]; 0.03 s-1 for complement component C5 (surface-bound C5 convertase (EAC1,C4b,C2a)) [Rawal 2008]
Function in Homo sapiens: physiological function (soluble recognition molecule PTX3, i.e. long pentraxin 3, displays multiple functions including innate immune defense against certain microbes and the clearance of apoptotic cells. In addition to complement activators, PTX3 interacts with complement inhibitors including C4BP. This balanced interaction on extracellular matrix and on apoptotic cells may prevent excessive local complement activation that would otherwise lead to inflammation and host tissue damage. PTX3 binds to the classical and lectin pathway regulator C4b-binding protein C4BP. A PTX3-binding site lies within short consensus repeats 1-3 of the C4BP a-chain. PTX3 does not interfere with the cofactor activity of C4BP in the fluid phase and C4BP maintains its complement regulatory activity when bound to PTX3 on surfaces. PTX3 binds to human fibroblast- and endothelial cell-derived extracellular matrices and recruits functionally active C4BP to these surfaces. Whereas PTX3 enhances the activation of the classical/lectin pathway and causes enhanced C3 deposition on extracellular matrix, deposition of terminal pathway components and the generation of the inflammatory mediator C5a are not increased. PTX3 enhances the binding of C4BP to late apoptotic cells, which resultes in an increased rate of inactivation of cell surface bound C4b and a reduction in the deposition of C5b-9) [Braunschweig 2011]; physiological function (zymosan activates the classical pathway by an antigen-antibody reaction in normal human serum requiring IgG and IgM antibodies, it cannot initiate classical pathway activation without the antibodies, regulation, overview) [Lee 2013]; metabolism (all pathways converge at the level of the C3 molecule, where downstream events can be amplified by a mechanism of positive feedback supported by complement convertases: the classical/lectin pathway C3 convertase (C4b2a) or the alternative pathway C3 convertase (C3bBb). These convertases further cleave C3 to C3b and C3a, of which C3b binds to nearby surfaces, providing a convertase assembly platform, or to pre-assembled C3 convertases, switching them to C5 convertases (C4b2aC3b or C3bBbC3b, respectively). The C5 convertase cleaves C5 molecules to C5a and C5b and the latter initiates formation of the membrane attack complex (MAC, C5b678polyC9) and its insertion into a target membrane. Enzyme regulation, overview) [Okroj 2012]; the classical C5 convertase requires factor D, factor B, and properdin for activation and complex assembly [Okroj 2012]
Function in Homo sapiens: malfunction (inhibition of C3 convertase activity by hepatitis C virus as an additional lesion in the regulation of complement components. Inhibition of C3 convertase activity and C3b deposition onto bacterial membrane by hepatitis C virus, impairment of both C3 convertase and Factor I activity, overview) [Kim 2014]; metabolism (further processing of enzyme reaction product C3b results in the formation of iC3b and C3f, and finally C3c and C3dg) [Kim 2014]; physiological function (modulation of the upstream proteins involved in proteolytic processing of the complement cascade prior to convertase formation is critical in promoting the function of the complement system in response to infection) [Kim 2014]
Expression in Homo sapiens: down-regulated (expression of classical C3 convertase (C4b2a) is decreased in case of hepatitis C viral infection) [Kim 2014]
Localisation in Homo sapiens: membrane [Kerr 1980, Lee 2013]; cell surface [Porter 1978, Okroj 2012]; extracellular [Moller-Kristensen 2007, Kim 2014]
Source tissue in Homo sapiens: plasma [Nagasawa 1985, Kerr 1980, Vogt 1978, Rawal 2008]; blood plasma [Pangburn 2002, Rawal 2003, Zwarthoff 2018]; serum [Moller-Kristensen 2007, Katschke 2009, Luo 2010, Fridkis-Hareli 2019]; erythrocyte [Lee 2013, Okroj 2012]; blood serum [Kim 2014]; hepatocyte [Kim 2014]
Post-translational modification in Homo sapiens: glycoprotein (C2 is a glycosylated modular protein consisting of three domains) [Krishnan 2007]
Variants in Homo sapiens: Q243G (C2 mutation reduces C4b2a sensitivity to decay-accelerating factor DAF to 2% of the wild-type, moderately reduces C4b2a sensitivity to complement receptor 1-A to 55% of the wild-type) [Kuttner-Kondo 2003]; Y327A (C2 mutation reduces C4b2a sensitivity to decay-accelerating factor DAF and to complement receptor 1-A to less than 1% of the wild-type) [Kuttner-Kondo 2003]; C241A (C2 mutation, behaves similarly to the wild-type enzyme with slightly elevated hemolytic activity) [Krishnan 2009]
Subunits in Homo sapiens: dimer (C4bC2a, 1 * 198000 + 1 * 74000, C2a is the catalytic subunit, but unable to catalyze the reaction alone) [Kerr 1981]; dimer (dimeric structure of enzyme on cell surfaces, binding studies) [Krych-Goldberg 2005]; enzyme subunit C3b binds to site 2 of complement receptor type 1 [Krych-Goldberg 2005]; C2 is a glycosylated modular protein consisting of three domains, C2a is the catalytic fragment of classical pathway C3 and C5 convertase of human complement, formation of the convertases requires the Mg2+-dependent binding of C2 to C4b and the subsequent cleavage of C2 by C1s or MASP2, respectively, the C-terminal fragment C2a consisting of a serine protease and a von Willebrand factor type A domain, remains attached to C4b, forming the C3 convertase, C4b2a, three-dimensional structure of the C2a molecule, residues Asp240, Ser242, Ser244, Thr317 and Asp356 constitute the MIDAS motif of C2a, overview [Krishnan 2007]; C3 convertase complex structure including complement component C2A and the catalytic triad, crystal structure modeling, overview [Milder 2006]
Molecular weight in Homo sapiens: 280000 Da (gel filtration) [Nagasawa 1985]; 305000 Da (calculation from sedimentation coefficient and diffusion constant) [Kerr 1980]; 74000 Da (C4bC2a, 1 * 198000 + 1 * 74000, C2a is the catalytic subunit, but unable to catalyze the reaction alone) [Kerr 1981]; 198000 Da (C4bC2a, 1 * 198000 + 1 * 74000, C2a is the catalytic subunit, but unable to catalyze the reaction alone) [Kerr 1981]
pH optimum in Homo sapiens: 7.5 [Nagasawa 1985]; 7.4 (assay at) [Kuttner-Kondo 2007, Lee 2013, Kim 2014]; 7.3 (assay at) [Okroj 2012]
Temperature optimum in Homo sapiens: 37 °C [Nagasawa 1985, Kerr 1980]; 37 °C (assay at) [Kuttner-Kondo 2007, Lee 2013, Okroj 2012, Kim 2014]
pH stability in Homo sapiens: 6.5-9 (at pH 6.5 more stable than at pH 9) [Nagasawa 1985]
Thermal stability in Homo sapiens: 24 °C (half-life: 400 min) [Nagasawa 1985]; 30 °C (half-life: 180 min) [Nagasawa 1985]; 37 °C (half-life: 60 min) [Nagasawa 1985]; 37 °C (decay rate constant k: 2.0 per min) [Kerr 1980]; 37 °C (in solution less than 1 min stable) [Kerr 1981]
Stability in Homo sapiens: complement component C2b accelerates dissociation [Nagasawa 1985]; complex C4bC2a extremely unstable [Nagasawa 1985, Kerr 1980]; dilute iodine solution stabilizes [Nagasawa 1985, Kerr 1981]; decay-accelerating factor from guinea pig erythrocyte stroma accelerates decay [Nicholson-Weller 1978]; the enzyme has a very short half-life. Dissociation of the two noncovalently bound subunits proceeds with a half-life of 1-3 min at 37°C under physiological conditions, and this rate increases greatly if regulatory proteins are present. Numerous decay-accelerating proteins are present in plasma and on host cells that bind to the noncatalytic subunit C4b and increase the rate at which the catalytic subunit C2a is released into the medium. C2a loses its enzymatic activity and its ability to bind to C4b upon release. Although C4b is able to rebind C2 and reform the enzyme, the interaction with most decay-accelerating factors also leads to permanent proteolytic interaction of the cell-bound subunit C4b by a fluid-phase protease Factor I. Theses regulatory events limit cleavage of C3, reduce release of the anaphylatoxin C3a and control the formation of more efficient C5 convertase enzymes [Pangburn 2002]; dissociation of the classical-complement-pathway C3/C5 convertase by the regulators decay-accelerating factor, DAF, complement receptor 1, CR1, factor H and C4-binding protein C4BP, controls the function of the enzyme. Decay acceleration mediated by DAF, C4BP and CR1 requires interaction of the alpha4/5 region of C2a with a CCO2/CCO3 site of DAF or structurally homologous sites of CR1 and C4BP [Kuttner-Kondo 2003]; in the presence of C4b-binding protein C4BP the assembly of the classical pathway C3-convertase is prevented and its decay is accelerated. Positively charged amino acids at the interface between alpha-chain CCP1 and CCP2 of C4BP are required for regulation of the classical C3-convertase [Blom 2000]
Storage in Homo sapiens: 0°C, 8 d, 40% loss of activity [Nagasawa 1985]
Crystal structure in Homo sapiens: Mg2+-bound C2a, hanging drop vapor diffusion method, 22°C, 0.002 ml of 20 mg/ml protein solution is mixed with 0.002 ml of well solution containing 20% w/v polyethylene glycol 10000, 0.1 M HEPES, pH 7.5, and 0.0004 ml of 0.3 M glycyl-glycyl-glycine, 3-7 days, X-ray diffraction structure determination and analysis at 1.9-2.3 A resolution [Krishnan 2007]; N-terminal segment C2b, by the hanging-drop vapor-diffusion method, to 1.8 A resolution. Space group P31 with unit-cell parameters a=b= 60.09 A and c = 61.69 A. Conformational changes of C2, C2a and C2b during C3 convertase C4bC2a formation [Krishnan 2009]; crystal structures of the C3b homologue cobra venom factor CVF in complex with C5, and in complex with C5 and the inhibitor SSL7, both at 4.3 A resolution. The structures reveal a parallel two-point attachment between C5 and CVF, where the presence of SSL7 only slightly affects the C5-CVF interface, explaining the IgA dependence for SSL7-mediated inhibition of C5 cleavage. CVF functions as a relatively rigid binding scaffold inducing a conformational change in C5, which positions its cleavage site in proximity to the serine protease Bb [Laursen 2011]

References:
[Nagasawa 1985] Nagasawa, S.; Kobayashi, C.; Maki-Suzuki, T.; Yamashita, N.; Koyama, J. Purification and characterization of the C3 convertase of the classical pathway of human complement system by size exclusion high-performance liquid chromatography (1985), J. Biochem., 97, 493-499.
[Kerr 1980] Kerr, M.A. The human complement system: assembly of the classical pathway C3 convertase (1980), Biochem. J., 189, 173-181.
[Vogt 1978] Vogt, W.; Schmidt, G.; v.Buttlar, B.; Dieminger, L. A new function of the activated third component of complement: binding to C5, an essential step for C5 activation (1978), Immunology, 34, 29-40.
[Porter 1978] Porter, R.R.; Reid, K.B.M. The biochemistry of complement (1978), Nature, 275, 699-704.
[Nicholson-Weller 1978] Nicholson-Weller, A.; Burge, J.; Austen, F. Purification from guinea pig erythrocyte stroma of a decay-accelerating factor for the classical C3 convertase, C4b2a (1978), J. Immunol., 127, 2035-2039.
[Emmerling 1997] Emmerling, M.R.; Spiegel, K.; Watson, M.D. Inhibiting the formation of classical C3-convertase on the Alzheimer s beta-amyloid peptide (1997), Immunopharmacology, 38, 101-109.
[Sahu 1999] Sahu, A.; Rawal, N.; Pangburn, M.K. Inhibition of complement by covalent attachment of rosmarinic acid to activated C3b (1999), Biochem. Pharmacol., 57, 1439-1446.
[Bloch 1993] Bloch, E.F.; Rahbar, M.; Wright, A.K.; Patterson, A.M.; Souza, R.F.; Hammer, C.H.; Gaither, T.A.; Joiner, K.A. Potassium cyanide protects Escherichia coli from complement killing by the inhibition of C3 convertase activity (1993), Immunol. Invest., 22(2), 127-149.
[Kerr 1981] Kerr, M.A. The second component of human complement (1981), Methods Enzymol., 80, 54-64.
[Fodor 1995] Fodor, W.L.; Rollins, S.A.; Guilmette, E.R.; Settler, E.; Squinto, S.P. A novel bifunctional chimeric complement inhibitor that regulates C3 convertase and formation of the membrane attack complex (1995), J. Immunol., 155, 4135-4138.
[Pangburn 2002] Pangburn, M.K.; Rawal, N. Structure and function of complement C5 convertase enzymes (2002), Biochem. Soc. Trans., 30, 1006-1010.
[Rawal 2003] Rawal, N.; Pangburn, M.K. Formation of high affinity C5 convertase of the classical pathway of complement (2003), J. Biol. Chem., 278, 38476-38483.
[Kuttner-Kondo 2003] Kuttner-Kondo, L.A.; Dybvig, M.P.; Mitchell, L.M.; Muqim, N.; Atkinson, J.P.; Medof, M.E.; Hourcade, D.E. A corresponding tyrosine residue in the C2/factor B type A domain is a hot spot in the decay acceleration of the complement C3 convertases (2003), J. Biol. Chem., 278, 52386-52391.
[Blom 2000] Blom, A.M.; Zadura, A.F.; Villoutreix, B.O.; Dahlback, B. Positively charged amino acids at the interface between alpha-chain CCP1 and CCP2 of C4BP are required for regulation of the classical C3-convertase (2000), Mol. Immunol., 37, 445-453.
[Krych-Goldberg 2005] Krych-Goldberg, M.; Hauhart, R.E.; Porzukowiak, T.; Atkinson, J.P. Synergy between two active sites of human complement receptor type 1 (CD35) in complement regulation: implications for the structure of the classical pathway C3 convertase and generation of more potent inhibitors (2005), J. Immunol., 175, 4528-4535.
[Moller-Kristensen 2007] Moller-Kristensen, M.; Thiel, S.; Sjoeholm, A.; Matsushita, M.; Jensenius, J.C. Cooperation between MASP-1 and MASP-2 in the generation of C3 convertase through the MBL pathway (2007), Int. Immunol., 19, 141-149.
[Mark 2008] Mark, L.; Proctor, D.G.; Blackbourn, D.J.; Blom, A.M.; Spiller, O.B. Separation of decay-accelerating and cofactor functional activities of Kaposis sarcoma-associated herpesvirus complement control protein using monoclonal antibodies (2008), Immunology, 123, 228-238.
[Kuttner-Kondo 2007] Kuttner-Kondo, L.; Hourcade, D.E.; Anderson, V.E.; Muqim, N.; Mitchell, L.; Soares, D.C.; Barlow, P.N.; Medof, M.E. Structure-based mapping of DAF active site residues that accelerate the decay of C3 convertases (2007), J. Biol. Chem., 282, 18552-18562.
[Jongerius 2007] Jongerius, I.; Koehl, J.; Pandey, M.K.; Ruyken, M.; van Kessel, K.P.; van Strijp, J.A.; Rooijakkers, S.H. Staphylococcal complement evasion by various convertase-blocking molecules (2007), J. Exp. Med., 204, 2461-2471.
[Spitzer 2007] Spitzer, D.; Mitchell, L.M.; Atkinson, J.P.; Hourcade, D.E. Properdin can initiate complement activation by binding specific target surfaces and providing a platform for de novo convertase assembly (2007), J. Immunol., 179, 2600-2608.
[Krishnan 2007] Krishnan, V.; Xu, Y.; Macon, K.; Volanakis, J.E.; Narayana, S.V. The crystal structure of C2a, the catalytic fragment of classical pathway C3 and C5 convertase of human complement (2007), J. Mol. Biol., 367, 224-233.
[Spiller 2006] Spiller, O.B.; Mark, L.; Blue, C.E.; Proctor, D.G.; Aitken, J.A.; Blom, A.M.; Blackbourn, D.J. Dissecting the regions of virion-associated Kaposis sarcoma-associated herpesvirus complement control protein required for complement regulation and cell binding (2006), J. Virol., 80, 4068-4078.
[Milder 2006] Milder, F.J.; Raaijmakers, H.C.; Vandeputte, M.D.; Schouten, A.; Huizinga, E.G.; Romijn, R.A.; Hemrika, W.; Roos, A.; Daha, M.R.; Gros, P. Structure of complement component C2A: implications for convertase formation and substrate binding (2006), Structure, 14, 1587-1597.
[Krishnan 2009] Krishnan, V.; Xu, Y.; Macon, K.; Volanakis, J.E.; Narayana, S.V. The structure of C2b, a fragment of complement component C2 produced during C3 convertase formation (2009), Acta Crystallogr. Sect. D, 65, 266-274.
[Rawal 2008] Rawal, N.; Rajagopalan, R.; Salvi, V.P. Activation of complement component C5: comparison of C5 convertases of the lectin pathway and the classical pathway of complement (2008), J. Biol. Chem., 283, 7853-7863.
[Katschke 2009] Katschke, K.J.; Stawicki, S.; Yin, J.; Steffek, M.; Xi, H.; Sturgeon, L.; Hass, P.E.; Loyet, K.M.; Deforge, L.; Wu, Y.; van Lookeren Campagne, M.; Wiesmann, C. Structural and functional analysis of a C3b-specific antibody that selectively inhibits the alternative pathway of complement (2009), J. Biol. Chem., 284, 10473-10479.
[Laursen 2010] Laursen, N.S.; Gordon, N.; Hermans, S.; Lorenz, N.; Jackson, N.; Wines, B.; Spillner, E.; Christensen, J.B.; Jensen, M.; Fredslund, F.; Bjerre, M.; Sottrup-Jensen, L.; Fraser, J.D.; Andersen, G.R. Structural basis for inhibition of complement C5 by the SSL7 protein from Staphylococcus aureus (2010), Proc. Natl. Acad. Sci. USA, 107, 3681-3686.
[Laursen 2011] Laursen, N.; Andersen, K.; Braren, I.; Spillner, E.; Sottrup-Jensen, L.; Andersen, G. Substrate recognition by complement convertases revealed in the C5-cobra venom factor complex (2011), EMBO J., 30, 606-616.
[Luo 2010] Luo, S.; Hartmann, A.; Dahse, H.; Skerka, C.; Zipfel, P. Secreted pH-regulated antigen 1 of Candida albicans blocks activation and conversion of complement C3 (2010), J. Immunol., 185, 2164-2173.
[Braunschweig 2011] Braunschweig, A.; Jozsi, M. Human pentraxin 3 binds to the complement regulator c4b-binding protein (2011), PLoS ONE, 6, e23991.
[Lee 2013] Lee, M.; Guo, J.P.; McGeer, E.G.; McGeer, P.L. Aurin tricarboxylic acid self-protects by inhibiting aberrant complement activation at the C3 convertase and C9 binding stages (2013), Neurobiol. Aging, 34, 1451-1461.
[Okroj 2012] Okroj, M.; Holmquist, E.; King, B.C.; Blom, A.M. Functional analyses of complement convertases using C3 and C5-depleted sera (2012), PLoS ONE, 7, e47245.
[Kim 2014] Kim, H.; Meyer, K.; Di Bisceglie, A.M.; Ray, R. Inhibition of C3 convertase activity by hepatitis C virus as an additional lesion in the regulation of complement components (2014), PLoS ONE, 9, e101422.
[Zwarthoff 2018] Zwarthoff, S.A.; Berends, E.T.M.; Mol, S.; Ruyken, M.; Aerts, P.C.; Jozsi, M.; de Haas, C.J.C.; Rooijakkers, S.H.M.; Gorham, R.D. Functional characterization of alternative and classical pathway C3/C5 convertase activity and inhibition using purified models (2018), Front. Immunol., 9, 1691 .
[Fridkis-Hareli 2019] Fridkis-Hareli, M.; Storek, M.; Or, E.; Altman, R.; Katti, S.; Sun, F.; Peng, T.; Hunter, J.; Johnson, K.; Wang, Y.; Lundberg, A.S.; Mehta, G.; Banda, N.K.; Michael Holers, V. The human complement receptor type 2 (CR2)/CR1 fusion protein TT32, a novel targeted inhibitor of the classical and alternative pathway C3 convertases, prevents arthritis in active immunization and passive transfer mouse models (2019), Mol. Immunol., 105, 150-164 .